Relations of Homo sapiens KRTAP13-2 in Comparative Toxicogenomics Database, through Pathway Commons
Gene-to-gene relations here were derived automatically, often by joining two papers through a shared chemical. They need not mean that one gene acts on the other.

KRTAP13-2 is affected by (+)-catechin [PMID 24763279]; CGP 52608 [PMID 28238834]; benzo[a]pyrene [PMID 27901495]; perfluorohexanesulfonic acid [PMID 25812627]; perfluorononanoic acid [PMID 25812627]; perfluorooctanoic acid [PMID 25812627]; sodium arsenite [PMID 29319823, 34032870].
KRTAP13-2 is in a complex with RORA.